Organism: Burkholderia mallei (strain ATCC 23344)

Sub-pathway: 5-amino-6-(D-ribitylamino)uracil from GTP
Step 1 of 4: GTP cyclohydrolase-2, gene ribA (BMAA1349), UniProt Q62BG3, EC 3.5.4.25
  GTP + 4 H2O = 2,5-diamino-6-hydroxy-4-(5-phosphoribosylamino)-pyrimidine + formate + 2 phosphate + 3 H(+) [RHEA:23704]
  Cofactors: Zn(2+)
  Evidence for the pathway: by sequence model

Sub-pathway: riboflavin from 2-hydroxy-3-oxobutyl phosphate and 5-amino-6-(D-ribitylamino)uracil
Step 1 of 2: 6,7-dimethyl-8-ribityllumazine synthase, gene ribH (BMA2146), UniProt Q62HV4, EC 2.5.1.78
  (2S)-2-hydroxy-3-oxobutyl phosphate + 5-amino-6-(D-ribitylamino)uracil = 6,7-dimethyl-8-(1-D-ribityl)lumazine + phosphate + 2 H2O + H(+) [RHEA:26152]
  Evidence for the pathway: by sequence model

Pathway: riboflavin biosynthesis (cofactor biosynthesis) in Burkholderia mallei (strain ATCC 23344).
